One subsystem of OptFlux repository model iNF518, a genome-scale metabolic model of Lactococcus lactis: 3 reactions and 4 genes.

reaction | equation | compartment | EC | gene rule | PMID
3 deoxy D arabino heptulosonate 7 phosphate synthetase | D Erythrose 4 phosphate + H2O + Phosphoenolpyruvate -> 2 Dehydro 3 deoxy D arabino heptonate 7 phosphate + Phosphate | cytoplasm | - | llmg_0125 or llmg_1227 | -
3 dehydroquinate dehydratase | 3_Dehydroquinate <-> 3_Dehydroshikimate + H2O | cytoplasm | - | llmg_0782 | -
shikimate dehdrogenase | 3_Dehydroshikimate + H + Nicotinamide adenine dinucleotide phosphate reduced <-> Nicotinamide adenine dinucleotide phosphate + Shikimate | cytoplasm | - | llmg_1939 | -

Genes: llmg_0125, llmg_1227, llmg_0782, llmg_1939

Subsystem: Tyrosine Tryptophan and Phenylalanine Metabolism